Pathway figure: Characterization of the ketoreductase domain of pikromycin module 2
Paper: Characterization of the ketoreductase domain of pikromycin module 2. Eiji Okamura, et al. Chem Sci. 2025 Dec 17;17(7). PMC12767503, F1

Caption: Pathway for pikromycin biosynthesis. ACP: acyl carrier protein, AT: acyltransferase, DH: dehydratase, ER: enoyl reductase, KR: β-ketoacyl-ACP reductase, KS: β-ketoacyl-ACP synthase, KSQ: KS-like domain (active motif, CSSSL, is converted into QSSSL), KR*: dysfunctional KR, and TE: thioesterase
